Candidate Homo sapiens genes, from OCR of the figure and alias matching: TLR4, FABP4, FABP2

Caption: The gut–brain-FABP axis in neurodegeneration. This diagram illustrates the multi-stage pathological cascade linking gut health to neurodegeneration. Stage 1 (Gut Initiation): Gut dysbiosis and other insults lead to FABP2 dysfunction, which compromises tight junctions, resulting in a “leaky gut.” This allows bacterial lipopolysaccharide (LPS) to enter the bloodstream and creates a local inflammatory environment that promotes the misfolding of α-syn in the ENS. Stage 2 (Propagation): The pathology spreads to the brain via two parallel pathways. Pathological α-syn “seeds” propagate from the ENS to the brainstem via retrograde transport along the vagus nerve (Vagal Propagation), consistent with the hypothesis. Concurrently, LPS enters the systemic circulation. Stage 3 (Central Pathology and Inflammation): The α-syn pathology spreads trans-neuronally within the brain, causing synucleinopathy. Meanwhile, circulating LPS crosses a compromised blood–brain barrier (BBB) and activates microglia via the FABP4/TLR4 signaling pathway, establishing a chronic neuroinflammatory state that exacerbates the primary proteotoxic damage
Paper: Targeting the FABP Axis: Interplay Between Lipid Metabolism, Neuroinflammation, and Neurodegeneration. Chuantao Wu, et al. Cells. 2025 Oct;14(19). PMC12524132, F3
Pathway figure: Gut–brain-FABP axis in neurodegeneration
